Ligand: CXCL12
Organism: Homo sapiens
Protein name: Stromal cell-derived factor 1

Receptors in cell-cell communication lists:
CXCR4 (C-X-C chemokine receptor type 4): listed by Baccin 2019 (via LIANA), CellCall (via LIANA), CellChatDB (via LIANA), CellChatDB v2, CellPhoneDB (via LIANA), CellPhoneDB v5, CellTalkDB, Cellinker (via LIANA), ConnectomeDB2025, EMBRACE (via LIANA), Guide to Pharmacology (via LIANA), HPMR (via LIANA), ICELLNET (via LIANA), ICELLNET v2, Kirouac 2010 (via LIANA), LIANA consensus, LRdb, NicheNet v1, NicheNet v2, OmniPath ligrecextra, Pavlicev 2017, Qiao 2014, Ramilowski 2015, Raredon 2019, connectomeDB2020, iTALK; CXCL signalling; secreted signaling; KEGG: hsa04060; Signaling by Chemokines; ligand-receptor; Chemokine: CXC; secreted ligand; literature supported; stimulation; cytokine; CXCL; PMID 24218476, 22633458, 10699158, 8752280, 12714578, 9551924, 9712844, 10233851, 8752281, 22370717, 23469143, 28325822, 21465240, 24023874, 11859124, 18448868, 18648536, 16725153, 16626895, 19837984, 30476826, 25495026, 21757744, 18799424
ACKR3 (Atypical chemokine receptor 3): listed by Baccin 2019 (via LIANA), CellChatDB (via LIANA), CellChatDB v2, CellPhoneDB (via LIANA), CellTalkDB, Cellinker (via LIANA), ConnectomeDB2025, EMBRACE (via LIANA), Guide to Pharmacology (via LIANA), HPMR (via LIANA), ICELLNET (via LIANA), ICELLNET v2, LIANA consensus, LRdb, NicheNet v1, NicheNet v2, OmniPath ligrecextra, Pavlicev 2017, Ramilowski 2015, Raredon 2019, connectomeDB2020, iTALK; CXCL signalling; secreted signaling; KEGG: hsa04060; Chemokine: CXC; secreted ligand; literature supported; stimulation; cytokine; CXCL; PMID 22633458, 20161793, 24218476, 16107333, 20956518, 23396314, 16940167, 35857509
CXCR3 (C-X-C chemokine receptor type 3): listed by CellCall (via LIANA), CellPhoneDB (via LIANA), CellTalkDB, Cellinker (via LIANA), ConnectomeDB2025, EMBRACE (via LIANA), Guide to Pharmacology (via LIANA), LIANA consensus, LRdb, NicheNet v1, NicheNet v2, OmniPath ligrecextra, Ramilowski 2015, connectomeDB2020, iTALK; secreted ligand; literature supported; stimulation; cytokine; PMID 26198319, 32196115, 32103204, 9660793
CD4 (T-cell surface glycoprotein CD4): listed by CellTalkDB, Cellinker (via LIANA), ConnectomeDB2025, EMBRACE (via LIANA), LIANA consensus, LRdb, NicheNet v1, NicheNet v2, OmniPath ligrecextra, Ramilowski 2015, connectomeDB2020, iTALK; secreted ligand; literature supported; predicted; cytokine; PMID 10600606
ITGB1 (Integrin beta-1): listed by CellTalkDB, Cellinker (via LIANA), ConnectomeDB2025, EMBRACE (via LIANA), LIANA consensus, LRdb, NicheNet v2, OmniPath ligrecextra, Ramilowski 2015, connectomeDB2020, iTALK; secreted ligand; literature supported; cytokine; PMID 18448868, 29301984
CCR4 (C-C chemokine receptor type 4): listed by CellCall (via LIANA), CellTalkDB, EMBRACE (via LIANA), LIANA consensus, LRdb, NicheNet v1, OmniPath ligrecextra, Qiao 2014, Ramilowski 2015, iTALK; putative; predicted; stimulation; cytokine; PMID 32196115
SDC4 (Syndecan-4): listed by Baccin 2019 (via LIANA), CellTalkDB, EMBRACE (via LIANA), LIANA consensus, LRdb, OmniPath ligrecextra, Ramilowski 2015, iTALK; putative; cytokine; PMID 32196115, 19695308
DPP4 (Dipeptidyl peptidase 4): listed by CellPhoneDB (via LIANA), CellPhoneDB v5, CellTalkDB, Cellinker (via LIANA), LIANA consensus, NicheNet v2, Qiao 2014; Signaling by Chemokines; ligand-receptor; PMID 24218476, 30759373
GRM7 (Metabotropic glutamate receptor 7): listed by CellTalkDB, LIANA consensus, LRdb, NicheNet v1, OmniPath ligrecextra; predicted; PMID 32196115
MTNR1A (Melatonin receptor type 1A): listed by CellTalkDB, LIANA consensus, LRdb, NicheNet v1, OmniPath ligrecextra; predicted; PMID 32196115
ADRA2A (Alpha-2A adrenergic receptor): listed by CellTalkDB, LRdb, NicheNet v1, OmniPath ligrecextra; predicted; PMID 32196115
CCR10 (C-C chemokine receptor type 10): listed by CellCall (via LIANA), NicheNet v1, Qiao 2014; predicted
ITGA4 (Integrin alpha-4): listed by ConnectomeDB2025, LIANA consensus, connectomeDB2020; secreted ligand; PMID 29301984
ITGA5 (Integrin alpha-5): listed by ConnectomeDB2025, LIANA consensus, connectomeDB2020; secreted ligand; PMID 29301984
ITGAV (Integrin alpha-V): listed by ConnectomeDB2025, LIANA consensus, connectomeDB2020; secreted ligand; PMID 29301984
ITGB3 (Integrin beta-3): listed by ConnectomeDB2025, LIANA consensus, connectomeDB2020; secreted ligand; PMID 29301984
AVPR1A (Vasopressin V1a receptor): listed by CellTalkDB, LIANA consensus; PMID 29386406
GPR17 (Uracil nucleotide/cysteinyl leukotriene receptor): listed by ConnectomeDB2025, NicheNet v1; predicted; PMID 26971834
ACKR1 (Atypical chemokine receptor 1): listed by ConnectomeDB2025; PMID 34404752
ACKR5 (Atypical chemokine receptor 5): listed by ConnectomeDB2025; PMID 33875597
ADORA1 (Adenosine receptor A1): listed by NicheNet v1; predicted
ADORA3 (Adenosine receptor A3): listed by NicheNet v1; predicted
ADRA2B (Alpha-2B adrenergic receptor): listed by NicheNet v1; predicted
ADRA2C (Alpha-2C adrenergic receptor): listed by NicheNet v1; predicted
AGTR2 (Type-2 angiotensin II receptor): listed by NicheNet v1; predicted
APLNR (Apelin receptor): listed by NicheNet v1; predicted
BDKRB1 (B1 bradykinin receptor): listed by NicheNet v1; predicted
BDKRB2 (B2 bradykinin receptor): listed by NicheNet v1; predicted
C3AR1 (C3a anaphylatoxin chemotactic receptor): listed by NicheNet v1; predicted
C5AR1 (C5a anaphylatoxin chemotactic receptor 1): listed by NicheNet v1; predicted
CASR (Extracellular calcium-sensing receptor): listed by NicheNet v1; predicted
CCR1 (C-C chemokine receptor type 1): listed by NicheNet v1; predicted
CCR2 (C-C chemokine receptor type 2): listed by NicheNet v1; predicted
CCR3 (C-C chemokine receptor type 3): listed by NicheNet v1; predicted
CCR5 (C-C chemokine receptor type 5): listed by NicheNet v1; predicted
CCR6 (C-C chemokine receptor type 6): listed by NicheNet v1; predicted
CCR7 (C-C chemokine receptor type 7): listed by NicheNet v1; predicted
CCR8 (C-C chemokine receptor type 8): listed by NicheNet v1; predicted
CCR9 (C-C chemokine receptor type 9): listed by NicheNet v1; predicted
CHRM2 (Muscarinic acetylcholine receptor M2): listed by NicheNet v1; predicted
CHRM4 (Muscarinic acetylcholine receptor M4): listed by NicheNet v1; predicted
CNR1 (Cannabinoid receptor 1): listed by NicheNet v1; predicted
CNR2 (Cannabinoid receptor 2): listed by NicheNet v1; predicted
CXCR1 (C-X-C chemokine receptor type 1): listed by NicheNet v1; predicted
CXCR2 (C-X-C chemokine receptor type 2): listed by NicheNet v1; predicted
CXCR5 (C-X-C chemokine receptor type 5): listed by NicheNet v1; predicted
CXCR6 (C-X-C chemokine receptor type 6): listed by NicheNet v1; predicted
DRD2 (Dopamine receptor D2): listed by NicheNet v1; predicted
DRD3 (Dopamine receptor D3): listed by NicheNet v1; predicted
DRD4 (Dopamine receptor D4): listed by NicheNet v1; predicted
ESR1 (Estrogen receptor): listed by NicheNet v1; predicted
FPR1 (N-formyl peptide receptor 1): listed by NicheNet v1; predicted
FPR2 (N-formyl peptide receptor 2): listed by NicheNet v1; predicted
GABBR1 (Gamma-aminobutyric acid type B receptor subunit 1): listed by NicheNet v1; predicted
GABBR2 (Gamma-aminobutyric acid type B receptor subunit 2): listed by NicheNet v1; predicted
GALR1 (Galanin receptor type 1): listed by NicheNet v1; predicted
GALR2 (Galanin receptor type 2): listed by NicheNet v1; predicted
GALR3 (Galanin receptor type 3): listed by NicheNet v1; predicted
GPER1 (G protein-coupled estrogen receptor 1): listed by NicheNet v1; predicted
GPR18 (N-arachidonyl glycine receptor): listed by NicheNet v1; predicted
GPR55 (G protein-coupled receptor 55): listed by NicheNet v1; predicted
GRM2 (Metabotropic glutamate receptor 2): listed by NicheNet v1; predicted
GRM3 (Metabotropic glutamate receptor 3): listed by NicheNet v1; predicted
GRM4 (Metabotropic glutamate receptor 4): listed by NicheNet v1; predicted
GRM6 (Metabotropic glutamate receptor 6): listed by NicheNet v1; predicted
GRM8 (Metabotropic glutamate receptor 8): listed by NicheNet v1; predicted
HCAR1 (Hydroxycarboxylic acid receptor 1): listed by NicheNet v1; predicted
HCAR2 (Hydroxycarboxylic acid receptor 2): listed by NicheNet v1; predicted
HCAR3 (Hydroxycarboxylic acid receptor 3): listed by NicheNet v1; predicted
HRH3 (Histamine H3 receptor): listed by NicheNet v1; predicted
HRH4 (Histamine H4 receptor): listed by NicheNet v1; predicted
HTR1A (5-hydroxytryptamine receptor 1A): listed by NicheNet v1; predicted
HTR1B (5-hydroxytryptamine receptor 1B): listed by NicheNet v1; predicted
HTR1D (5-hydroxytryptamine receptor 1D): listed by NicheNet v1; predicted
HTR1F (5-hydroxytryptamine receptor 1F): listed by NicheNet v1; predicted
HTR5A (5-hydroxytryptamine receptor 5A): listed by NicheNet v1; predicted
LPAR1 (Lysophosphatidic acid receptor 1): listed by NicheNet v1; predicted
LPAR2 (Lysophosphatidic acid receptor 2): listed by NicheNet v1; predicted
LPAR3 (Lysophosphatidic acid receptor 3): listed by NicheNet v1; predicted
LPAR5 (Lysophosphatidic acid receptor 5): listed by NicheNet v1; predicted
MCHR1 (Melanin-concentrating hormone receptor 1): listed by NicheNet v1; predicted
MTNR1B (Melatonin receptor type 1B): listed by NicheNet v1; predicted
NA: listed by iTALK; cytokine
NMUR1 (Neuromedin-U receptor 1): listed by NicheNet v1; predicted
NMUR2 (Neuromedin-U receptor 2): listed by NicheNet v1; predicted
NPBWR1 (Neuropeptides B/W receptor type 1): listed by NicheNet v1; predicted
NPY1R (Neuropeptide Y receptor type 1): listed by NicheNet v1; predicted
NPY2R (Neuropeptide Y receptor type 2): listed by NicheNet v1; predicted
NPY4R (Neuropeptide Y receptor type 4): listed by NicheNet v1; predicted
NPY5R (Neuropeptide Y receptor type 5): listed by NicheNet v1; predicted
OPRD1 (Delta-type opioid receptor): listed by NicheNet v1; predicted
OPRK1 (Kappa-type opioid receptor): listed by NicheNet v1; predicted
OPRL1 (Nociceptin receptor): listed by NicheNet v1; predicted
OPRM1 (Mu-type opioid receptor): listed by NicheNet v1; predicted
OXGR1 (2-oxoglutarate receptor 1): listed by NicheNet v1; predicted
P2RY12 (P2Y purinoceptor 12): listed by NicheNet v1; predicted
P2RY13 (P2Y purinoceptor 13): listed by NicheNet v1; predicted
P2RY14 (P2Y purinoceptor 14): listed by NicheNet v1; predicted
P2RY4 (P2Y purinoceptor 4): listed by NicheNet v1; predicted
PTGDR2 (Prostaglandin D2 receptor 2): listed by NicheNet v1; predicted
PTGER3 (Prostaglandin E2 receptor EP3 subtype): listed by NicheNet v1; predicted
RXFP3 (Relaxin-3 receptor 1): listed by NicheNet v1; predicted
RXFP4 (Relaxin-3 receptor 2): listed by NicheNet v1; predicted
S1PR1 (Sphingosine 1-phosphate receptor 1): listed by NicheNet v1; predicted
S1PR2 (Sphingosine 1-phosphate receptor 2): listed by NicheNet v1; predicted
S1PR3 (Sphingosine 1-phosphate receptor 3): listed by NicheNet v1; predicted
S1PR4 (Sphingosine 1-phosphate receptor 4): listed by NicheNet v1; predicted
S1PR5 (Sphingosine 1-phosphate receptor 5): listed by NicheNet v1; predicted
SSTR1 (Somatostatin receptor type 1): listed by NicheNet v1; predicted
SSTR2 (Somatostatin receptor type 2): listed by NicheNet v1; predicted
SSTR3 (Somatostatin receptor type 3): listed by NicheNet v1; predicted
SSTR4 (Somatostatin receptor type 4): listed by NicheNet v1; predicted
SSTR5 (Somatostatin receptor type 5): listed by NicheNet v1; predicted
SUCNR1 (Succinate receptor 1): listed by NicheNet v1; predicted
TAS2R1 (Taste receptor type 2 member 1): listed by NicheNet v1; predicted
TAS2R10 (Taste receptor type 2 member 10): listed by NicheNet v1; predicted
TAS2R13 (Taste receptor type 2 member 13): listed by NicheNet v1; predicted
TAS2R14 (Taste receptor type 2 member 14): listed by NicheNet v1; predicted
TAS2R16 (Taste receptor type 2 member 16): listed by NicheNet v1; predicted
TAS2R3 (Taste receptor type 2 member 3): listed by NicheNet v1; predicted
TAS2R31 (Taste receptor type 2 member 31): listed by NicheNet v1; predicted
TAS2R38 (Taste receptor type 2 member 38): listed by NicheNet v1; predicted
TAS2R39 (Taste receptor type 2 member 39): listed by NicheNet v1; predicted
TAS2R4 (Taste receptor type 2 member 4): listed by NicheNet v1; predicted
TAS2R40 (Taste receptor type 2 member 40): listed by NicheNet v1; predicted
TAS2R41 (Taste receptor type 2 member 41): listed by NicheNet v1; predicted
TAS2R46 (Taste receptor type 2 member 46): listed by NicheNet v1; predicted
TAS2R60 (Taste receptor type 2 member 60): listed by NicheNet v1; predicted
TAS2R7 (Taste receptor type 2 member 7): listed by NicheNet v1; predicted